pseudouridine kinase
KEGG ortholog K16328
Symbol: psuK
EC: 2.7.1.83

## Reactions catalysed
- ATP + Pseudouridine <=> ADP + Pseudouridine 5'-phosphate (R03315)

## Pathways
- Pyrimidine metabolism (map00240)
- Metabolic pathways (map01100)

## Functional classification
- Enzymes > 2. Transferases > 2.7  Transferring phosphorus-containing groups > 2.7.1  Phosphotransferases with an alcohol group as acceptor > 2.7.1.83  pseudouridine kinase

## Genes in model organisms
- Escherichia coli K-12 MG1655: psuK

## Cross-references
- COG: COG0524
- GO: 0050225

## References
- Preumont A et al. Molecular identification of pseudouridine-metabolizing enzymes. J Biol Chem 283:25238-46 (2008) doi:10.1074/jbc.M804122200
